Protein lipoylation via endogenous pathway in Anaplasma phagocytophilum (strain HZ)

Class: Protein modification

Sub-pathway: protein N(6)-(lipoyl)lysine from octanoyl-[acyl-carrier-protein]
Step 1 of 2: Octanoyltransferase, gene lipB (APH_0243), UniProt Q2GL91, EC 2.3.1.181
  octanoyl-[ACP] + L-lysyl-[protein] = N(6)-octanoyl-L-lysyl-[protein] + holo-[ACP] + H(+) [RHEA:17665]
  Location: Cytoplasm
  Function: Catalyzes the transfer of endogenously produced octanoic acid from octanoyl-acyl-carrier-protein onto the lipoyl domains of lipoate-dependent enzymes. Lipoyl-ACP can also act as a substrate although octanoyl-ACP is likely to be the physiological substrate.
  Evidence for the pathway: by sequence model
Step 2 of 2: Lipoyl synthase, gene lipA (APH_0367), UniProt Q2GKX7, EC 2.8.1.8
  [[Fe-S] cluster scaffold protein carrying a second [4Fe-4S](2+) cluster] + N(6)-octanoyl-L-lysyl-[protein] + 2 oxidized [2Fe-2S]-[ferredoxin] + 2 S-adenosyl-L-methionine + 4 H(+) = [[Fe-S] cluster scaffold protein] + N(6)-[(R)-dihydrolipoyl]-L-lysyl-[protein] + 4 Fe(3+) + 2 hydrogen sulfide + 2 5'-deoxyadenosine + 2 L-methionine + 2 reduced [2Fe-2S]-[ferredoxin] [RHEA:16585]
  Cofactors: [4Fe-4S] cluster
  Location: Cytoplasm
  Function: Catalyzes the radical-mediated insertion of two sulfur atoms into the C-6 and C-8 positions of the octanoyl moiety bound to the lipoyl domains of lipoate-dependent enzymes, thereby converting the octanoylated domains into lipoylated derivatives.
  Evidence for the pathway: by sequence model
